alpha-N-glycoloylneuraminosyl-(2->3)-beta-D-galactosyl-(1->4)-N-acetyl-beta-D-glucosaminyl-(1->3)-beta-D-galactosyl-(1->4)-N-acetyl-beta-D-glucosaminyl-(1->3)-beta-D-galactosyl-(1->4)-beta-D-glucosyl-(1<->1')-ceramide + GDP-beta-L-fucose = alpha-N-glycoloylneuraminosyl-(2->3)-beta-D-galactosyl-(1->4)-N-acetyl-beta-D-glucosaminyl-(1->3)-beta-D-galactosyl-(1->4)-[alpha-L-fucosyl-(1->3)]-N-acetyl-beta-D-glucosaminyl-(1->3)-beta-D-galactosyl-(1->4)-beta-D-glucosyl-(1<->1')-ceramide + GDP + H(+)
Rhea reaction RHEA:48388

Left side:
- alpha-N-glycoloylneuraminosyl-(2->3)-beta-D-galactosyl-(1->4)-N-acetyl-beta-D-glucosaminyl-(1->3)-beta-D-galactosyl-(1->4)-N-acetyl-beta-D-glucosaminyl-(1->3)-beta-D-galactosyl-(1->4)-beta-D-glucosyl-(1<->1')-ceramide [α-Neu5Gc-(2→3)-β-D-Gal-(1→4)-β-D-GlcNAc-(1→3)-β-D-Gal-(1→4)-β-D-GlcNAc-(1→3)-β-D-Gal-(1→4)-β-D-Glc-(1↔1')-Cer(1−)]: CHEBI:90383; formula C55H89N4O42R2, charge -1; SMILES *C(=O)N[C@@H](CO[C@@H]1O[C@H](CO)[C@@H](O[C@@H]2O[C@H](CO)[C@H](O)[C@H](O[C@@H]3O[C@H](CO)[C@@H](O[C@@H]4O[C@H](CO)[C@H](O)[C@H](O[C@@H]5O[C@H](CO)[C@@H](O[C@@H]6O[C@H](CO)[C@H](O)[C@H](O[C@]7(C(=O)[O-])C[C@H](O)[C@@H](NC(=O)CO)[C@H]([C@H](O)[C@H](O)CO)O7)[C@H]6O)[C@H](O)[C@H]5NC(C)=O)[C@H]4O)[C@H](O)[C@H]3NC(C)=O)[C@H]2O)[C@H](O)[C@H]1O)[C@@H](*)O
- GDP-beta-L-fucose [GDP-β-L-fucose(2−)]: CHEBI:57273; formula C16H23N5O15P2, charge -2; SMILES C[C@@H]1O[C@H](OP(=O)([O-])OP(=O)([O-])OC[C@H]2O[C@@H](n3cnc4c(=O)[nH]c(N)nc43)[C@H](O)[C@@H]2O)[C@@H](O)[C@H](O)[C@@H]1O
Right side:
- alpha-N-glycoloylneuraminosyl-(2->3)-beta-D-galactosyl-(1->4)-N-acetyl-beta-D-glucosaminyl-(1->3)-beta-D-galactosyl-(1->4)-[alpha-L-fucosyl-(1->3)]-N-acetyl-beta-D-glucosaminyl-(1->3)-beta-D-galactosyl-(1->4)-beta-D-glucosyl-(1<->1')-ceramide [α-Neu5Gc-(2→3)-β-D-Gal-(1→4)-β-D-GlcNAc-(1→3)-β-D-Gal-(1→4)-[α-L-Fuc-(1→3)]-β-D-GlcNAc-(1→3)-β-D-Gal-(1→4)-β-D-Glc-(1↔1')-Cer(1−)]: CHEBI:90384; formula C61H99N4O46R2, charge -1; SMILES *C(=O)N[C@@H](CO[C@@H]1O[C@H](CO)[C@@H](O[C@@H]2O[C@H](CO)[C@H](O)[C@H](O[C@@H]3O[C@H](CO)[C@@H](O[C@@H]4O[C@H](CO)[C@H](O)[C@H](O[C@@H]5O[C@H](CO)[C@@H](O[C@@H]6O[C@H](CO)[C@H](O)[C@H](O[C@]7(C(=O)[O-])C[C@H](O)[C@@H](NC(=O)CO)[C@H]([C@H](O)[C@H](O)CO)O7)[C@H]6O)[C@H](O)[C@H]5NC(C)=O)[C@H]4O)[C@H](O[C@@H]4O[C@@H](C)[C@@H](O)[C@@H](O)[C@@H]4O)[C@H]3NC(C)=O)[C@H]2O)[C@H](O)[C@H]1O)[C@@H](*)O
- GDP [GDP(3−)]: CHEBI:58189; formula C10H12N5O11P2, charge -3; SMILES Nc1nc2c(ncn2[C@@H]2O[C@H](COP(=O)([O-])OP(=O)([O-])[O-])[C@@H](O)[C@H]2O)c(=O)[nH]1
- H(+) [hydron]: CHEBI:15378; formula H, charge 1; SMILES [H+]
Reaction SMILES (left to right): *C(=O)N[C@@H](CO[C@@H]1O[C@H](CO)[C@@H](O[C@@H]2O[C@H](CO)[C@H](O)[C@H](O[C@@H]3O[C@H](CO)[C@@H](O[C@@H]4O[C@H](CO)[C@H](O)[C@H](O[C@@H]5O[C@H](CO)[C@@H](O[C@@H]6O[C@H](CO)[C@H](O)[C@H](O[C@]7(C(=O)[O-])C[C@H](O)[C@@H](NC(=O)CO)[C@]([H])([C@H](O)[C@H](O)CO)O7)[C@H]6O)[C@H](O)[C@H]5NC(C)=O)[C@H]4O)[C@H](O)[C@H]3NC(C)=O)[C@H]2O)[C@H](O)[C@H]1O)[C@@H](*)O.C[C@@H]1O[C@H](OP(=O)([O-])OP(=O)([O-])OC[C@H]2O[C@@H](N3/C=N\C4=C3N=C(N)NC4=O)[C@H](O)[C@@H]2O)[C@@H](O)[C@H](O)[C@@H]1O>>*C(=O)N[C@@H](CO[C@@H]1O[C@H](CO)[C@@H](O[C@@H]2O[C@H](CO)[C@H](O)[C@H](O[C@@H]3O[C@H](CO)[C@@H](O[C@@H]4O[C@H](CO)[C@H](O)[C@H](O[C@@H]5O[C@H](CO)[C@@H](O[C@@H]6O[C@H](CO)[C@H](O)[C@H](O[C@]7(C(=O)[O-])C[C@H](O)[C@@H](NC(=O)CO)[C@]([H])([C@H](O)[C@H](O)CO)O7)[C@H]6O)[C@H](O)[C@H]5NC(C)=O)[C@H]4O)[C@H](O[C@@H]4O[C@@H](C)[C@@H](O)[C@@H](O)[C@@H]4O)[C@H]3NC(C)=O)[C@H]2O)[C@H](O)[C@H]1O)[C@@H](*)O.NC1=NC2=C(N=CN2[C@@H]2O[C@H](COP(=O)([O-])OP(=O)([O-])[O-])[C@@H](O)[C@H]2O)C(=O)N1.[H+]
Status: approved, chemically balanced.
General form of 1 reaction(s):
- a neolactoside VI(3)-alpha-NeuGc-nLc6Cer(d18:1(4E)) + GDP-beta-L-fucose = a neolactoside VI(3)-alpha-NeuGc,III(3)-alpha-Fuc-nLc6Cer(d18:1(4E)) + GDP + H(+) (RHEA:83475)

Enzymes curated in Swiss-Prot (7 proteins, 7 organisms):
- Mus musculus (Mouse): Fut9, 4-galactosyl-N-acetylglucosaminide 3-alpha-L-fucosyltransferase 9 (O88819; physiological direction left-to-right; experimental; PMID:12626397)
- Bos taurus (Bovine): FUT9, 4-galactosyl-N-acetylglucosaminide 3-alpha-L-fucosyltransferase 9 (Q8HZR2; physiological direction left-to-right; by similarity)
- Canis lupus familiaris (Dog) (Canis familiaris): FUT9, 4-galactosyl-N-acetylglucosaminide 3-alpha-L-fucosyltransferase 9 (Q659L1; physiological direction left-to-right; by similarity)
- Cricetulus griseus (Chinese hamster) (Cricetulus barabensis griseus): FUT9, 4-galactosyl-N-acetylglucosaminide 3-alpha-L-fucosyltransferase 9 (Q9JIG1; physiological direction left-to-right; by similarity)
- Homo sapiens (Human): FUT9, 4-galactosyl-N-acetylglucosaminide 3-alpha-L-fucosyltransferase 9 (Q9Y231; physiological direction left-to-right; by similarity)
- Pan troglodytes (Chimpanzee): FUT9, 4-galactosyl-N-acetylglucosaminide 3-alpha-L-fucosyltransferase 9 (Q659L0; physiological direction left-to-right; by similarity)
- Rattus norvegicus (Rat): Fut9, 4-galactosyl-N-acetylglucosaminide 3-alpha-L-fucosyltransferase 9 (Q99JB3; physiological direction left-to-right; by similarity)

Literature: PMID:12626397
